mmu-miR-652-3p
Mus musculus, miRTarBase

Content: experimentally tested microRNA to target interactions; genes are those of the organism named

Weak evidence from HITS-CLIP, PMID 21258322 (2):
- Bri3bp (Bri3 binding protein)
- Pycr1 (pyrroline-5-carboxylate reductase 1)
